N-acetyl-4-benzoquinoneimine
organism not stated, Comparative Toxicogenomics Database, MeSH C028473

Interactions in context:
- CYP1A2 protein results in increased abundance of N-acetyl-4-benzoquinoneimine (PMID 24552538)
- [CYP1A2 results in increased oxidation of Acetaminophen] which results in increased chemical synthesis of N-acetyl-4-benzoquinoneimine (PMID 8861779)
- CYP2D6 protein results in increased abundance of N-acetyl-4-benzoquinoneimine (PMID 24552538)
- CYP2E1 protein results in increased abundance of N-acetyl-4-benzoquinoneimine (PMID 20166895, 20404090, 24552538)
- CYP2E1 protein results in increased chemical synthesis of N-acetyl-4-benzoquinoneimine (PMID 20423716)
- CYP3A4 protein results in increased abundance of N-acetyl-4-benzoquinoneimine (PMID 24552538)
- NQO1 protein results in increased oxidation of N-acetyl-4-benzoquinoneimine (PMID 24552538)

Effects on cell and tissue processes:
- N-acetyl-4-benzoquinoneimine results in increased peptidyl-cysteine modification (PMID 26523953)
- N-acetyl-4-benzoquinoneimine results in increased peptidyl-methionine modification (PMID 26523953)
- N-acetyl-4-benzoquinoneimine results in increased peptidyl-tryptophan modification (PMID 26523953)
- N-acetyl-4-benzoquinoneimine results in increased peptidyl-tyrosine modification (PMID 26523953)
- [Glutathione binds to and results in increased stability of N-acetyl-4-benzoquinoneimine] which results in decreased xenobiotic catabolic process (PMID 32347096)
